Organism: Homo sapiens
Assembly: heterodimer

Components:
PIK3R1 (Phosphatidylinositol 3-kinase regulatory subunit alpha, UniProt P27986-2), 1 copy
PIK3CA (Phosphatidylinositol 4,5-bisphosphate 3-kinase catalytic subunit alpha isoform, UniProt P42336), 1 copy

Comment: PSI-XML 2.5 interaction id 1985
EC: 2.7.1.153
Rhea reactions: RHEA:21292
hu.MAP: huMAP3_05061.1
Evidence: biological system reconstruction evidence based on inference from background scientific knowledge used in manual assertion (ECO:0005547)
References: PMID 20379207, PMID 24587488

Complex: Phosphatidylinositol 3-kinase complex class IA, p110alpha/p55alpha
Complex Portal accession: CPX-5970

Uses 1-phosphatidyl-1D-myo-inositol 4,5-bisphosphate/PI(4,5)P2 (CHEBI:18348) as a substrate to generate the product 1-phosphatidyl-1D-myo-inositol 3,4,5-trisphosphate/PI(3,4,5)P3 (CHEBI:16618) which initiates major signaling pathways downstream. Performs a central role in cellular signaling, mediating responses to growth factors and extracellular stimuli. This variant is found to be ubiquitously expressed in human cells.

Properties: PI3Ks are divided into 3 classes based on sequence homology between catalytic subunits and substrate specificity. The class I PI3Ks are further subdivided into two subclasses based on their regulatory subunits, with class IA consisting of three catalytic subunits (p110alpha (PIK3CA), beta(PIK3CB), and delta(PIK3CD)) which associate as obligate heterodimers with one of five different regulatory subunits (p85alpha (PIK3R1), p55alpha(PIK3R1), p50alpha(PIK3R1), p85beta(PIK3R2), and p55gamma(PIK3R3)) collectively referred to as p85, while the class IB consists of a single catalytic subunit, p110gamma (PIK3CG), that can associate with either of two regulatory subunits, p87 (PIK3R6) and p101(PIK3R5). The regulatory subunit maintains the catalytic subunit in an inactive state. Once RTKs are activated, the regulatory subunit binds phosphorylated sites on these receptors via its SH2 domain, leading to activation of the catalytic subunit.

Gene Ontology: phosphatidylinositol 3-kinase complex, class IA (GO:0005943); 1-phosphatidylinositol-4-phosphate 3-kinase activity (GO:0035005)